# Chad
Organism: Mus musculus
Protein name: Chondroadherin

Receptors in cell-cell communication lists:
- Itga2 (Integrin alpha-2): listed by Cain 2020, CellTalkDB, ConnectomeDB2025, NicheNet v1, OmniPath ligrecextra, Skelly 2018; inferred from the human pair; stimulation; PMID 24616121, 9281592
- Itgb1 (Integrin beta-1): listed by Cain 2020, CellTalkDB, ConnectomeDB2025, NicheNet v1, OmniPath ligrecextra, Skelly 2018; inferred from the human pair; stimulation; PMID 24616121, 9281592
- Itga2+Itgb1: listed by CellChatDB v2, LIANA mouse consensus; CHAD signalling; ecm-receptor; KEGG: mmu04512